Left side:
- 7-N-[(5S)-5-amino-5-carboxypentyl]formamidino-7-deazaguanosine(15) in tRNA: GENERIC:16288; reactive part 7-N-[(5S)-5-amino-5-carboxypentyl]formamidino-7-deazaguanosine 5'-monophosphate residue (CHEBI:145542, position 15)
- S-adenosyl-L-methionine [S-adenosyl-L-methionine zwitterion]: CHEBI:59789; formula C15H23N6O5S, charge 1; SMILES C[S+](CC[C@H]([NH3+])C(=O)[O-])C[C@H]1O[C@@H](n2cnc3c(N)ncnc32)[C@H](O)[C@@H]1O
Right side:
- archaeosine(15) in tRNA: GENERIC:14170; reactive part archaeosine residue (CHEBI:138803, position 15)
- L-1-piperideine-6-carboxylate [(S)-1-piperideine-6-carboxylate]: CHEBI:58769; formula C6H8NO2, charge -1; SMILES O=C([O-])[C@@H]1CCCC=N1
- 5'-deoxyadenosine: CHEBI:17319; formula C10H13N5O3, charge 0; SMILES C[C@H]1O[C@@H](n2cnc3c(N)ncnc32)[C@H](O)[C@@H]1O
- L-methionine [L-methionine zwitterion]: CHEBI:57844; formula C5H11NO2S, charge 0; SMILES CSCC[C@H]([NH3+])C(=O)[O-]
- 2 x H(+) [hydron]: CHEBI:15378; formula H, charge 1; SMILES [H+]
Reaction SMILES (left to right): *O[C@H]1[C@@H](O)[C@H](N2C=C(C(=[NH2+])NCCCC[C@H]([NH3+])C(=O)[O-])C3=C2N=C(N)NC3=O)O[C@@H]1COP(*)(=O)[O-].C[S+](CC[C@H]([NH3+])C(=O)[O-])C[C@H]1O[C@@H](N2C=NC3=C2N=CN=C3N)[C@H](O)[C@@H]1O>>*O[C@H]1[C@@H](O)[C@H](N2C=C(C(N)=[NH2+])C3=C2N=C(N)NC3=O)O[C@@H]1COP(*)(=O)[O-].[H][C@@]1(C(=O)[O-])CCCC=N1.C[C@H]1O[C@@H](N2C=NC3=C(N)N=CN=C32)[C@H](O)[C@@H]1O.CSCC[C@H]([NH3+])C(=O)[O-].[H+].[H+]
Status: approved, chemically balanced.

Enzymes curated in Swiss-Prot (2 proteins, 2 organisms):
- Methanosarcina acetivorans (strain ATCC 35395 / DSM 2834 / JCM 12185 / C2A): MA_4513, Archaeosine synthase subunit beta (Q8THK1; physiological direction left-to-right; experimental; PMID:31740832)
- Thermococcus kodakarensis (strain ATCC BAA-918 / JCM 12380 / KOD1) (Pyrococcus kodakaraensis (strain KOD1)): TK1135, Archaeosine synthase subunit beta (Q5JE80; physiological direction left-to-right; experimental; PMID:31740832)

Literature: PMID:31740832

These participants make up RHEA:63220: 7-N-[(5S)-5-amino-5-carboxypentyl]formamidino-7-deazaguanosine(15) in tRNA + S-adenosyl-L-methionine = archaeosine(15) in tRNA + L-1-piperideine-6-carboxylate + 5'-deoxyadenosine + L-methionine + 2 H(+)
Cross-references: MetaCyc RXN-25815
